One subsystem of iLB1027_lipid, a genome-scale metabolic model of Phaeodactylum tricornutum CCAP 1055/1: 439 reactions and 26 genes (part 2 of 4).

reaction | equation | compartment | EC | gene rule | PMID
Phospholipase A2 (20:5(5Z,8Z,11Z,14Z,17Z)/22:6(4Z,7Z,10Z,13Z,16Z,19Z)) (PA) | H2O + 1-5,8,11,14,17-eicosapentaenoyl-2-4,7,10,13,16,19-docosahexaenoyl-sn-glycerol-3-phosphate → 1-(5Z,8Z,11Z,14Z,17Z)-Eicosapentaenoyl-sn-glycerol-3-phosphate + Cervonic acid, C22:6 n-3 + H+ | cytosol | - | PHATRDRAFT_45660 or PHATRDRAFT_45518 or PHATRDRAFT_46570 or PHATRDRAFT_49142 | -
Fatty-acid--CoA ligase | ATP + Coenzyme A + Cervonic acid, C22:6 n-3 → AMP + Cervonyl coenzyme A + Diphosphate | cytosol | - | PHATRDRAFT_12420 or ACS4 | -
Phospholipase D (16:1(9Z)/18:0) (phosphatidylcholine) | H2O + Phosphatidylcholine(16:1(9Z)/18:0) → Choline + H+ + 1-9-hexadecenoyl-2-octadecanoyl-sn-glycerol-3-phosphate | cytosol | - | PHATRDRAFT_12431 or PHATRDRAFT_46400 | -
Phospholipase D (16:1(9Z)/18:1(9Z)) (phosphatidylcholine) | H2O + Phosphatidylcholine(16:1(9Z)/18:1(9Z)) → Choline + H+ + 1-9-hexadecenoyl-2-9-octadecenoyl-sn-glycerol-3-phosphate | cytosol | - | PHATRDRAFT_12431 or PHATRDRAFT_46400 | -
Phospholipase D (16:1(9Z)/20:5(5Z,8Z,11Z,14Z,17Z)) (phosphatidylcholine) | H2O + Phosphatidylcholine(16:1(9Z)/20:5(5Z,8Z,11Z,14Z,17Z)) → Choline + H+ + 1-9-hexadecenoyl-2-5,8,11,14,17-eicosapentaenoyl-sn-glycerol-3-phosphate | cytosol | - | PHATRDRAFT_12431 or PHATRDRAFT_46400 | -
Phospholipase D (22:6(4Z,7Z,10Z,13Z,16Z,19Z)/14:0) (phosphatidylcholine) | H2O + Phosphatidylcholine(22:6(4Z,7Z,10Z,13Z,16Z,19Z)/14:0) → Choline + H+ + 1-4,7,10,13,16,19-docosahexaenoyl-2-tetradecanoyl-sn-glycerol-3-phosphate | cytosol | - | PHATRDRAFT_12431 or PHATRDRAFT_46400 | -
Phospholipase D (22:6(4Z,7Z,10Z,13Z,16Z,19Z)/16:0) (phosphatidylcholine) | H2O + Phosphatidylcholine(22:6(4Z,7Z,10Z,13Z,16Z,19Z)/16:0) → Choline + H+ + 1-4,7,10,13,16,19-docosahexaenoyl-2-hexadecanoyl-sn-glycerol-3-phosphate | cytosol | - | PHATRDRAFT_12431 or PHATRDRAFT_46400 | -
Phospholipase D (22:6(4Z,7Z,10Z,13Z,16Z,19Z)/16:1(9Z)) (phosphatidylcholine) | H2O + Phosphatidylcholine(22:6(4Z,7Z,10Z,13Z,16Z,19Z)/16:1(9Z)) → Choline + H+ + 1-4,7,10,13,16,19-docosahexaenoyl-2-9-hexadecenoyl-sn-glycerol-3-phosphate | cytosol | - | PHATRDRAFT_12431 or PHATRDRAFT_46400 | -
Phospholipase D (22:6(4Z,7Z,10Z,13Z,16Z,19Z)/18:0) (phosphatidylcholine) | H2O + Phosphatidylcholine(22:6(4Z,7Z,10Z,13Z,16Z,19Z)/18:0) → Choline + H+ + 1-4,7,10,13,16,19-docosahexaenoyl-2-octadecanoyl-sn-glycerol-3-phosphate | cytosol | - | PHATRDRAFT_12431 or PHATRDRAFT_46400 | -
Phospholipase D (22:6(4Z,7Z,10Z,13Z,16Z,19Z)/18:1(9Z)) (phosphatidylcholine) | H2O + Phosphatidylcholine(22:6(4Z,7Z,10Z,13Z,16Z,19Z)/18:1(9Z)) → Choline + H+ + 1-4,7,10,13,16,19-docosahexaenoyl-2-9-octadecenoyl-sn-glycerol-3-phosphate | cytosol | - | PHATRDRAFT_12431 or PHATRDRAFT_46400 | -
Phospholipase D (22:6(4Z,7Z,10Z,13Z,16Z,19Z)/20:5(5Z,8Z,11Z,14Z,17Z)) (phosphatidylcholine) | H2O + Phosphatidylcholine(22:6(4Z,7Z,10Z,13Z,16Z,19Z)/20:5(5Z,8Z,11Z,14Z,17Z)) → Choline + H+ + 1-4,7,10,13,16,19-docosahexaenoyl-2-5,8,11,14,17-eicosapentaenoyl-sn-glycerol-3-phosphate | cytosol | - | PHATRDRAFT_12431 or PHATRDRAFT_46400 | -
Phospholipase D (22:6(4Z,7Z,10Z,13Z,16Z,19Z)/22:6(4Z,7Z,10Z,13Z,16Z,19Z)) (phosphatidylcholine) | H2O + Phosphatidylcholine(22:6(4Z,7Z,10Z,13Z,16Z,19Z)/22:6(4Z,7Z,10Z,13Z,16Z,19Z)) → Choline + H+ + 1-4,7,10,13,16,19-docosahexaenoyl-2-4,7,10,13,16,19-docosahexaenoyl-sn-glycerol-3-phosphate | cytosol | - | PHATRDRAFT_12431 or PHATRDRAFT_46400 | -
Phospholipase D (14:0/18:2(9Z,12Z)) (phosphatidylcholine) | H2O + Phosphatidylcholine(14:0/18:2(9Z,12Z)) → Choline + H+ + 1-tetradecanoyl-2-9,12-octadecadienoyl-sn-glycerol-3-phosphate | cytosol | - | PHATRDRAFT_12431 or PHATRDRAFT_46400 | -
Phospholipase D (16:0/18:2(9Z,12Z)) (phosphatidylcholine) | H2O + Phosphatidylcholine(16:0/18:2(9Z,12Z)) → Choline + H+ + 1-hexadecanoyl-2-9,12-octadecadienoyl-sn-glycerol-3-phosphate | cytosol | - | PHATRDRAFT_12431 or PHATRDRAFT_46400 | -
Phospholipase D (16:1(9Z)/18:2(9Z,12Z)) (phosphatidylcholine) | H2O + Phosphatidylcholine(16:1(9Z)/18:2(9Z,12Z)) → Choline + H+ + 1-9-hexadecenoyl-2-9,12-octadecadienoyl-sn-glycerol-3-phosphate | cytosol | - | PHATRDRAFT_12431 or PHATRDRAFT_46400 | -
Phospholipase D (18:0/18:2(9Z,12Z)) (phosphatidylcholine) | H2O + Phosphatidylcholine(18:0/18:2(9Z,12Z)) → Choline + H+ + 1-octadecanoyl-2-9,12-octadecadienoyl-sn-glycerol-3-phosphate | cytosol | - | PHATRDRAFT_12431 or PHATRDRAFT_46400 | -
Phospholipase D (18:0/18:3(6Z,9Z,12Z)) (phosphatidylcholine) | H2O + Phosphatidylcholine(18:0/18:3(6Z,9Z,12Z)) → Choline + H+ + 1-octadecanoyl-2-6,9,12-octadecatrienoyl-sn-glycerol-3-phosphate | cytosol | - | PHATRDRAFT_12431 or PHATRDRAFT_46400 | -
Phospholipase D (18:2(9Z,12Z)/18:3(6Z,9Z,12Z)) (phosphatidylcholine) | H2O + Phosphatidylcholine(18:2(9Z,12Z)/18:3(6Z,9Z,12Z)) → Choline + H+ + 1-9,12-octadecadienoyl-2-6,9,12-octadecatrienoyl-sn-glycerol-3-phosphate | cytosol | - | PHATRDRAFT_12431 or PHATRDRAFT_46400 | -
Phospholipase D (18:1(9Z)/18:3(6Z,9Z,12Z)) (phosphatidylcholine) | H2O + Phosphatidylcholine(18:1(9Z)/18:3(6Z,9Z,12Z)) → Choline + H+ + 1-9-octadecenoyl-2-6,9,12-octadecatrienoyl-sn-glycerol-3-phosphate | cytosol | - | PHATRDRAFT_12431 or PHATRDRAFT_46400 | -
Phospholipase D (20:5(5Z,8Z,11Z,14Z,17Z)/18:3(6Z,9Z,12Z)) (phosphatidylcholine) | H2O + Phosphatidylcholine(20:5(5Z,8Z,11Z,14Z,17Z)/18:3(6Z,9Z,12Z)) → Choline + H+ + 1-5,8,11,14,17-eicosapentaenoyl-2-6,9,12-octadecatrienoyl-sn-glycerol-3-phosphate | cytosol | - | PHATRDRAFT_12431 or PHATRDRAFT_46400 | -
Phospholipase A2 (20:5(5Z,8Z,11Z,14Z,17Z)/18:3(6Z,9Z,12Z)) (PA) | H2O + 1-5,8,11,14,17-eicosapentaenoyl-2-6,9,12-octadecatrienoyl-sn-glycerol-3-phosphate → 1-(5Z,8Z,11Z,14Z,17Z)-Eicosapentaenoyl-sn-glycerol-3-phosphate + H+ + Gamma-linolenic acid | cytosol | - | PHATRDRAFT_45660 or PHATRDRAFT_45518 or PHATRDRAFT_46570 or PHATRDRAFT_49142 | -
Gamma-Linolenic acid:CoA ligase (AMP-forming) | ATP + Coenzyme A + Gamma-linolenic acid → AMP + Gamma-linolenoyl-CoA + Diphosphate | cytosol | - | PHATRDRAFT_12420 or ACS4 | -
Phospholipase D (22:6(4Z,7Z,10Z,13Z,16Z,19Z)/18:3(6Z,9Z,12Z)) (phosphatidylcholine) | H2O + Phosphatidylcholine(22:6(4Z,7Z,10Z,13Z,16Z,19Z)/18:3(6Z,9Z,12Z)) → Choline + H+ + 1-4,7,10,13,16,19-docosahexaenoyl-2-6,9,12-octadecatrienoyl-sn-glycerol-3-phosphate | cytosol | - | PHATRDRAFT_12431 or PHATRDRAFT_46400 | -
Phospholipase D (14:0/18:3(9Z,12Z,15Z)) (phosphatidylcholine) | H2O + Phosphatidylcholine(14:0/18:3(9Z,12Z,15Z)) → Choline + H+ + 1-tetradecanoyl-2-9,12,15-octadecatrienoyl-sn-glycerol-3-phosphate | cytosol | - | PHATRDRAFT_12431 or PHATRDRAFT_46400 | -
Phospholipase D (18:2(9Z,12Z)/14:0) (phosphatidylcholine) | H2O + Phosphatidylcholine(18:2(9Z,12Z)/14:0) → Choline + H+ + 1-9,12-octadecadienoyl-2-tetradecanoyl-sn-glycerol-3-phosphate | cytosol | - | PHATRDRAFT_12431 or PHATRDRAFT_46400 | -
Phospholipase D (18:2(9Z,12Z)/16:0) (phosphatidylcholine) | H2O + Phosphatidylcholine(18:2(9Z,12Z)/16:0) → Choline + H+ + 1-9,12-octadecadienoyl-2-hexadecanoyl-sn-glycerol-3-phosphate | cytosol | - | PHATRDRAFT_12431 or PHATRDRAFT_46400 | -
Phospholipase D (18:2(9Z,12Z)/16:1(9Z)) (phosphatidylcholine) | H2O + Phosphatidylcholine(18:2(9Z,12Z)/16:1(9Z)) → Choline + H+ + 1-9,12-octadecadienoyl-2-9-hexadecenoyl-sn-glycerol-3-phosphate | cytosol | - | PHATRDRAFT_12431 or PHATRDRAFT_46400 | -
Phospholipase D (18:2(9Z,12Z)/18:0) (phosphatidylcholine) | H2O + Phosphatidylcholine(18:2(9Z,12Z)/18:0) → Choline + H+ + 1-9,12-octadecadienoyl-2-octadecanoyl-sn-glycerol-3-phosphate | cytosol | - | PHATRDRAFT_12431 or PHATRDRAFT_46400 | -
Phospholipase D (16:0/18:3(9Z,12Z,15Z)) (phosphatidylcholine) | H2O + Phosphatidylcholine(16:0/18:3(9Z,12Z,15Z)) → Choline + H+ + 1-hexadecanoyl-2-9,12,15-octadecatrienoyl-sn-glycerol-3-phosphate | cytosol | - | PHATRDRAFT_12431 or PHATRDRAFT_46400 | -
Phospholipase D (16:1(9Z)/18:3(9Z,12Z,15Z)) (phosphatidylcholine) | H2O + Phosphatidylcholine(16:1(9Z)/18:3(9Z,12Z,15Z)) → Choline + H+ + 1-9-hexadecenoyl-2-9,12,15-octadecatrienoyl-sn-glycerol-3-phosphate | cytosol | - | PHATRDRAFT_12431 or PHATRDRAFT_46400 | -
Phospholipase D (18:0/18:3(9Z,12Z,15Z)) (phosphatidylcholine) | H2O + Phosphatidylcholine(18:0/18:3(9Z,12Z,15Z)) → Choline + H+ + 1-octadecanoyl-2-9,12,15-octadecatrienoyl-sn-glycerol-3-phosphate | cytosol | - | PHATRDRAFT_12431 or PHATRDRAFT_46400 | -
Phospholipase D (18:2(9Z,12Z)/18:1(9Z)) (phosphatidylcholine) | H2O + Phosphatidylcholine(18:2(9Z,12Z)/18:1(9Z)) → Choline + H+ + 1-9,12-octadecadienoyl-2-9-octadecenoyl-sn-glycerol-3-phosphate | cytosol | - | PHATRDRAFT_12431 or PHATRDRAFT_46400 | -
Phospholipase D (18:2(9Z,12Z)/18:2(9Z,12Z) (phosphatidylcholine) | H2O + Phosphatidylcholine(18:2(9Z,12Z)/18:2(9Z,12Z)) → Choline + H+ + 1,2-dioctadec-9-12-dienoyl-sn-glycerol 3-phosphate | cytosol | - | PHATRDRAFT_12431 or PHATRDRAFT_46400 | -
Phospholipase D (18:2(9Z,12Z)/18:3(9Z,12Z,15Z)) (phosphatidylcholine) | H2O + Phosphatidylcholine(18:2(9Z,12Z)/18:3(9Z,12Z,15Z)) → Choline + H+ + 1-9,12-octadecadienoyl-2-9,12,15-octadecatrienoyl-sn-glycerol-3-phosphate | cytosol | - | PHATRDRAFT_12431 or PHATRDRAFT_46400 | -
Phospholipase D (18:1(9Z)/18:3(9Z,12Z,15Z)) (phosphatidylcholine) | H2O + Phosphatidylcholine(18:1(9Z)/18:3(9Z,12Z,15Z)) → Choline + H+ + 1-9-octadecenoyl-2-9,12,15-octadecatrienoyl-sn-glycerol-3-phosphate | cytosol | - | PHATRDRAFT_12431 or PHATRDRAFT_46400 | -
Phospholipase D (20:5(5Z,8Z,11Z,14Z,17Z)/18:3(9Z,12Z,15Z)) (phosphatidylcholine) | H2O + Phosphatidylcholine(20:5(5Z,8Z,11Z,14Z,17Z)/18:3(9Z,12Z,15Z)) → Choline + H+ + 1-5,8,11,14,17-eicosapentaenoyl-2-9,12,15-octadecatrienoyl-sn-glycerol-3-phosphate | cytosol | - | PHATRDRAFT_12431 or PHATRDRAFT_46400 | -
Phospholipase A2 (20:5(5Z,8Z,11Z,14Z,17Z)/18:3(9Z,12Z,15Z)) (PA) | H2O + 1-5,8,11,14,17-eicosapentaenoyl-2-9,12,15-octadecatrienoyl-sn-glycerol-3-phosphate → 1-(5Z,8Z,11Z,14Z,17Z)-Eicosapentaenoyl-sn-glycerol-3-phosphate + H+ + Alpha-Linolenic acid, C18:3, n-3 | cytosol | - | PHATRDRAFT_45660 or PHATRDRAFT_45518 or PHATRDRAFT_46570 or PHATRDRAFT_49142 | -
Alpha-Linolenic acid:CoA ligase (AMP-forming) | ATP + Coenzyme A + Alpha-Linolenic acid, C18:3, n-3 → AMP + Alpha-Linolenoyl-CoA + Diphosphate | cytosol | 6.2.1.3 | PHATRDRAFT_12420 or ACS4 | -
Phospholipase D (22:6(4Z,7Z,10Z,13Z,16Z,19Z)/18:3(9Z,12Z,15Z)) (phosphatidylcholine) | H2O + Phosphatidylcholine(22:6(4Z,7Z,10Z,13Z,16Z,19Z)/18:3(9Z,12Z,15Z)) → Choline + H+ + 1-4,7,10,13,16,19-docosahexaenoyl-2-9,12,15-octadecatrienoyl-sn-glycerol-3-phosphate | cytosol | - | PHATRDRAFT_12431 or PHATRDRAFT_46400 | -
Phospholipase D (14:0/20:4(5Z,8Z,11Z,14Z)) (phosphatidylcholine) | H2O + Phosphatidylcholine(14:0/20:4(5Z,8Z,11Z,14Z)) → Choline + H+ + 1-tetradecanoyl-2-5,8,11,14-eicosatetraenoyl-sn-glycerol-3-phosphate | cytosol | - | PHATRDRAFT_12431 or PHATRDRAFT_46400 | -
Phospholipase D (16:0/20:4(5Z,8Z,11Z,14Z)) (phosphatidylcholine) | H2O + Phosphatidylcholine(16:0/20:4(5Z,8Z,11Z,14Z)) → Choline + H+ + 1-hexadecanoyl-2-5,8,11,14-eicosatetraenoyl-sn-glycerol-3-phosphate | cytosol | - | PHATRDRAFT_12431 or PHATRDRAFT_46400 | -
Phospholipase D (18:1(9Z)/18:2(9Z,12Z)) (phosphatidylcholine) | H2O + Phosphatidylcholine(18:1(9Z)/18:2(9Z,12Z)) → Choline + H+ + 1-9-octadecenoyl-2-9,12-octadecadienoyl-sn-glycerol-3-phosphate | cytosol | - | PHATRDRAFT_12431 or PHATRDRAFT_46400 | -
Phospholipase D (18:2(9Z,12Z)/20:5(5Z,8Z,11Z,14Z,17Z)) (phosphatidylcholine) | H2O + Phosphatidylcholine(18:2(9Z,12Z)/20:5(5Z,8Z,11Z,14Z,17Z)) → Choline + H+ + 1-9,12-octadecadienoyl-2-5,8,11,14,17-eicosapentaenoyl-sn-glycerol-3-phosphate | cytosol | - | PHATRDRAFT_12431 or PHATRDRAFT_46400 | -
Phospholipase D (18:2(9Z,12Z)/22:6(4Z,7Z,10Z,13Z,16Z,19Z)) (phosphatidylcholine) | H2O + Phosphatidylcholine(18:2(9Z,12Z)/22:6(4Z,7Z,10Z,13Z,16Z,19Z)) → Choline + H+ + 1-9,12-octadecadienoyl-2-4,7,10,13,16,19-docosahexaenoyl-sn-glycerol-3-phosphate | cytosol | - | PHATRDRAFT_12431 or PHATRDRAFT_46400 | -
Phospholipase D (20:5(5Z,8Z,11Z,14Z,17Z)/18:2(9Z,12Z)) (phosphatidylcholine) | H2O + Phosphatidylcholine(20:5(5Z,8Z,11Z,14Z,17Z)/18:2(9Z,12Z)) → Choline + H+ + 1-5,8,11,14,17-eicosapentaenoyl-2-9,12-octadecadienoyl-sn-glycerol-3-phosphate | cytosol | - | PHATRDRAFT_12431 or PHATRDRAFT_46400 | -
Phospholipase A2 (20:5(5Z,8Z,11Z,14Z,17Z)/18:2(9Z,12Z)) (PA) | H2O + 1-5,8,11,14,17-eicosapentaenoyl-2-9,12-octadecadienoyl-sn-glycerol-3-phosphate → 1-(5Z,8Z,11Z,14Z,17Z)-Eicosapentaenoyl-sn-glycerol-3-phosphate + H+ + Linoleic acid (all cis C18:2) n-6 | cytosol | - | PHATRDRAFT_45660 or PHATRDRAFT_45518 or PHATRDRAFT_46570 or PHATRDRAFT_49142 | -
Linoleic acid:CoA ligase (AMP-forming) | ATP + Coenzyme A + Linoleic acid (all cis C18:2) n-6 → AMP + Linoleic coenzyme A + Diphosphate | cytosol | 6.2.1.3 | PHATRDRAFT_12420 or ACS4 | -
Phospholipase D (22:6(4Z,7Z,10Z,13Z,16Z,19Z)/18:2(9Z,12Z)) (phosphatidylcholine) | H2O + Phosphatidylcholine(22:6(4Z,7Z,10Z,13Z,16Z,19Z)/18:2(9Z,12Z)) → Choline + H+ + 1-4,7,10,13,16,19-docosahexaenoyl-2-9,12-octadecadienoyl-sn-glycerol-3-phosphate | cytosol | - | PHATRDRAFT_12431 or PHATRDRAFT_46400 | -
Phospholipase D (16:1(9Z)/20:4(5Z,8Z,11Z,14Z)) (phosphatidylcholine) | H2O + Phosphatidylcholine(16:1(9Z)/20:4(5Z,8Z,11Z,14Z)) → Choline + H+ + 1-9-hexadecenoyl-2-5,8,11,14-eicosatetraenoyl-sn-glycerol-3-phosphate | cytosol | - | PHATRDRAFT_12431 or PHATRDRAFT_46400 | -
Phospholipase D (18:0/20:4(5Z,8Z,11Z,14Z)) (phosphatidylcholine) | H2O + Phosphatidylcholine(18:0/20:4(5Z,8Z,11Z,14Z)) → Choline + H+ + 1-octadecanoyl-2-5,8,11,14-eicosatetraenoyl-sn-glycerol-3-phosphate | cytosol | - | PHATRDRAFT_12431 or PHATRDRAFT_46400 | -
Phospholipase D (14:0/18:3(6Z,9Z,12Z)) (phosphatidylcholine) | H2O + Phosphatidylcholine(14:0/18:3(6Z,9Z,12Z)) → Choline + H+ + 1-tetradecanoyl-2-6,9,12-octadecatrienoyl-sn-glycerol-3-phosphate | cytosol | - | PHATRDRAFT_12431 or PHATRDRAFT_46400 | -
Phospholipase D (16:0/18:3(6Z,9Z,12Z)) (phosphatidylcholine) | H2O + Phosphatidylcholine(16:0/18:3(6Z,9Z,12Z)) → Choline + H+ + 1-hexadecanoyl-2-6,9,12-octadecatrienoyl-sn-glycerol-3-phosphate | cytosol | - | PHATRDRAFT_12431 or PHATRDRAFT_46400 | -
Phospholipase D (18:2(9Z,12Z)/20:4(5Z,8Z,11Z,14Z)) (phosphatidylcholine) | H2O + Phosphatidylcholine(18:2(9Z,12Z)/20:4(5Z,8Z,11Z,14Z)) → Choline + H+ + 1-9,12-octadecadienoyl-2-5,8,11,14-eicosatetraenoyl-sn-glycerol-3-phosphate | cytosol | - | PHATRDRAFT_12431 or PHATRDRAFT_46400 | -
Phospholipase D (18:1(9Z)/20:4(5Z,8Z,11Z,14Z)) (phosphatidylcholine) | H2O + Phosphatidylcholine(18:1(9Z)/20:4(5Z,8Z,11Z,14Z)) → Choline + H+ + 1-9-octadecenoyl-2-5,8,11,14-eicosatetraenoyl-sn-glycerol-3-phosphate | cytosol | - | PHATRDRAFT_12431 or PHATRDRAFT_46400 | -
Phospholipase D (20:5(5Z,8Z,11Z,14Z,17Z)/20:4(5Z,8Z,11Z,14Z)) (phosphatidylcholine) | H2O + Phosphatidylcholine(20:5(5Z,8Z,11Z,14Z,17Z)/20:4(5Z,8Z,11Z,14Z)) → Choline + H+ + 1-5,8,11,14,17-eicosapentaenoyl-2-5,8,11,14-eicosatetraenoyl-sn-glycerol-3-phosphate | cytosol | - | PHATRDRAFT_12431 or PHATRDRAFT_46400 | -
Phospholipase A2 (20:5(5Z,8Z,11Z,14Z,17Z)/20:4(5Z,8Z,11Z,14Z)) (PA) | H2O + 1-5,8,11,14,17-eicosapentaenoyl-2-5,8,11,14-eicosatetraenoyl-sn-glycerol-3-phosphate → 1-(5Z,8Z,11Z,14Z,17Z)-Eicosapentaenoyl-sn-glycerol-3-phosphate + Arachidonic acid + H+ | cytosol | - | PHATRDRAFT_45660 or PHATRDRAFT_45518 or PHATRDRAFT_46570 or PHATRDRAFT_49142 | -
Fatty-acid--CoA ligase | Arachidonic acid + ATP + Coenzyme A → AMP + C20:4-CoA + Diphosphate | cytosol | 6.2.1.15 | PHATRDRAFT_12420 or ACS4 | -
Phospholipase D (22:6(4Z,7Z,10Z,13Z,16Z,19Z)/20:4(5Z,8Z,11Z,14Z)) (phosphatidylcholine) | H2O + Phosphatidylcholine(22:6(4Z,7Z,10Z,13Z,16Z,19Z)/20:4(5Z,8Z,11Z,14Z)) → Choline + H+ + 1-4,7,10,13,16,19-docosahexaenoyl-2-5,8,11,14-eicosatetraenoyl-sn-glycerol-3-phosphate | cytosol | - | PHATRDRAFT_12431 or PHATRDRAFT_46400 | -
Phospholipase D (16:1(9Z)/18:3(6Z,9Z,12Z)) (phosphatidylcholine) | H2O + Phosphatidylcholine(16:1(9Z)/18:3(6Z,9Z,12Z)) → Choline + H+ + 1-9-hexadecenoyl-2-6,9,12-octadecatrienoyl-sn-glycerol-3-phosphate | cytosol | - | PHATRDRAFT_12431 or PHATRDRAFT_46400 | -
Phospholipase D (14:0/14:0) (phosphatidylethanolamine) | H2O + Phosphatidylethanolamine (ditetradecanoyl, n-C14:0) → Ethanolamine + H+ + 1,2-ditetradecanoyl-sn-glycerol 3-phosphate | cytosol | - | PHATRDRAFT_12431 or PHATRDRAFT_46400 | -
Phospholipase D (14:0/16:0) (phosphatidylethanolamine) | H2O + Phosphatidylethanolamine(14:0/16:0) → Ethanolamine + H+ + 1-tetradecanoyl-2-hexadecanoyl-sn-glycerol-3-phosphate | cytosol | - | PHATRDRAFT_12431 or PHATRDRAFT_46400 | -
Phospholipase D (14:0/16:1(9Z)) (phosphatidylethanolamine) | H2O + Phosphatidylethanolamine(14:0/16:1(9Z)) → Ethanolamine + H+ + 1-tetradecanoyl-2-9-hexadecenoyl-sn-glycerol-3-phosphate | cytosol | - | PHATRDRAFT_12431 or PHATRDRAFT_46400 | -
Phospholipase D (14:0/18:0) (phosphatidylethanolamine) | H2O + Phosphatidylethanolamine(14:0/18:0) → Ethanolamine + H+ + 1-tetradecanoyl-2-octadecanoyl-sn-glycerol-3-phosphate | cytosol | - | PHATRDRAFT_12431 or PHATRDRAFT_46400 | -
Phospholipase D (14:0/18:1(9Z)) (phosphatidylethanolamine) | H2O + Phosphatidylethanolamine(14:0/18:1(9Z)) → Ethanolamine + H+ + 1-tetradecanoyl-2-9-octadecenoyl-sn-glycerol-3-phosphate | cytosol | - | PHATRDRAFT_12431 or PHATRDRAFT_46400 | -
Phospholipase D (14:0/20:5(5Z,8Z,11Z,14Z,17Z)) (phosphatidylethanolamine) | H2O + Phosphatidylethanolamine(14:0/20:5(5Z,8Z,11Z,14Z,17Z)) → Ethanolamine + H+ + 1-tetradecanoyl-2-5,8,11,14,17-eicosapentaenoyl-sn-glycerol-3-phosphate | cytosol | - | PHATRDRAFT_12431 or PHATRDRAFT_46400 | -
Phospholipase D (14:0/22:6(4Z,7Z,10Z,13Z,16Z,19Z)) (phosphatidylethanolamine) | H2O + Phosphatidylethanolamine(14:0/22:6(4Z,7Z,10Z,13Z,16Z,19Z)) → Ethanolamine + H+ + 1-tetradecanoyl-2-4,7,10,13,16,19-docosahexaenoyl-sn-glycerol-3-phosphate | cytosol | - | PHATRDRAFT_12431 or PHATRDRAFT_46400 | -
Phospholipase D (18:1(9Z)/16:0) (phosphatidylethanolamine) | H2O + Phosphatidylethanolamine(18:1(9Z)/16:0) → Ethanolamine + H+ + 1-(9Z)-octadecenoyl,2-hexadecanoyl-sn-glycerol 3-phosphate | cytosol | - | PHATRDRAFT_12431 or PHATRDRAFT_46400 | -
Phospholipase D (18:1(9Z)/16:1(9Z)) (phosphatidylethanolamine) | H2O + Phosphatidylethanolamine(18:1(9Z)/16:1(9Z)) → Ethanolamine + H+ + 1-(9Z)-octadecenoyl,2-(9Z)-hexadecenoyl-sn-glycerol 3-phosphate | cytosol | - | PHATRDRAFT_12431 or PHATRDRAFT_46400 | -
Phospholipase D (18:1(9Z)/18:0) (phosphatidylethanolamine) | H2O + Phosphatidylethanolamine(18:1(9Z)/18:0) → Ethanolamine + H+ + 1-9-octadecenoyl-2-octadecanoyl-sn-glycerol-3-phosphate | cytosol | - | PHATRDRAFT_12431 or PHATRDRAFT_46400 | -
Phospholipase D (16:0/14:0) (phosphatidylethanolamine) | H2O + Phosphatidylethanolamine(16:0/14:0) → Ethanolamine + H+ + 1-hexadecanoyl-2-tetradecanoyl-sn-glycerol-3-phosphate | cytosol | - | PHATRDRAFT_12431 or PHATRDRAFT_46400 | -
Phospholipase D (18:1(9Z)/18:1(9Z)) (phosphatidylethanolamine) | H2O + Phosphatidylethanolamine(18:1(9Z)/18:1(9Z)) → Ethanolamine + H+ + 1,2-dioctadec-9-enoyl-sn-glycerol 3-phosphate | cytosol | - | PHATRDRAFT_12431 or PHATRDRAFT_46400 | -
Phospholipase D (16:0/16:0) (phosphatidylethanolamine) | H2O + Phosphatidylethanolamine (dihexadecanoyl, n-C16:0) → Ethanolamine + H+ + 1,2-dihexadecanoyl-sn-glycerol 3-phosphate | cytosol | - | PHATRDRAFT_12431 or PHATRDRAFT_46400 | -
Phospholipase D (16:0/16:1(9Z)) (phosphatidylethanolamine) | H2O + Phosphatidylethanolamine(16:0/16:1(9Z)) → Ethanolamine + H+ + 1-hexadecanoyl-2-9-hexadecenoyl-sn-glycerol-3-phosphate | cytosol | - | PHATRDRAFT_12431 or PHATRDRAFT_46400 | -
Phospholipase D (16:0/18:0) (phosphatidylethanolamine) | H2O + Phosphatidylethanolamine(16:0/18:0) → Ethanolamine + H+ + 1-hexadecanoyl-2-octadecanoyl-sn-glycerol-3-phosphate | cytosol | - | PHATRDRAFT_12431 or PHATRDRAFT_46400 | -
Phospholipase D (16:0/18:1(9Z)) (phosphatidylethanolamine) | H2O + Phosphatidylethanolamine(16:0/18:1(9Z)) → Ethanolamine + H+ + 1-hexadecanoyl,2-(9Z)-octadecenoyl-sn-glycerol 3-phosphate | cytosol | - | PHATRDRAFT_12431 or PHATRDRAFT_46400 | -
Phospholipase D (16:0/20:5(5Z,8Z,11Z,14Z,17Z)) (phosphatidylethanolamine) | H2O + Phosphatidylethanolamine(16:0/20:5(5Z,8Z,11Z,14Z,17Z)) → Ethanolamine + H+ + 1-hexadecanoyl-2-5,8,11,14,17-eicosapentaenoyl-sn-glycerol-3-phosphate | cytosol | - | PHATRDRAFT_12431 or PHATRDRAFT_46400 | -
Phospholipase D (16:0/22:6(4Z,7Z,10Z,13Z,16Z,19Z)) (phosphatidylethanolamine) | H2O + Phosphatidylethanolamine(16:0/22:6(4Z,7Z,10Z,13Z,16Z,19Z)) → Ethanolamine + H+ + 1-hexadecanoyl-2-4,7,10,13,16,19-docosahexaenoyl-sn-glycerol-3-phosphate | cytosol | - | PHATRDRAFT_12431 or PHATRDRAFT_46400 | -
Phospholipase D (16:1(9Z)/14:0) (phosphatidylethanolamine) | H2O + Phosphatidylethanolamine(16:1(9Z)/14:0) → Ethanolamine + H+ + 1-9-hexadecenoyl-2-tetradecanoyl-sn-glycerol-3-phosphate | cytosol | - | PHATRDRAFT_12431 or PHATRDRAFT_46400 | -
Phospholipase D (18:1(9Z)/20:5(5Z,8Z,11Z,14Z,17Z)) (phosphatidylethanolamine) | H2O + Phosphatidylethanolamine(18:1(9Z)/20:5(5Z,8Z,11Z,14Z,17Z)) → Ethanolamine + H+ + 1-9-octadecenoyl-2-5,8,11,14,17-eicosapentaenoyl-sn-glycerol-3-phosphate | cytosol | - | PHATRDRAFT_12431 or PHATRDRAFT_46400 | -
Phospholipase D (18:1(9Z)/22:6(4Z,7Z,10Z,13Z,16Z,19Z)) (phosphatidylethanolamine) | H2O + Phosphatidylethanolamine(18:1(9Z)/22:6(4Z,7Z,10Z,13Z,16Z,19Z)) → Ethanolamine + H+ + 1-9-octadecenoyl-2-4,7,10,13,16,19-docosahexaenoyl-sn-glycerol-3-phosphate | cytosol | - | PHATRDRAFT_12431 or PHATRDRAFT_46400 | -
Phospholipase D (20:5(5Z,8Z,11Z,14Z,17Z)/14:0) (phosphatidylethanolamine) | H2O + Phosphatidylethanolamine(20:5(5Z,8Z,11Z,14Z,17Z)/14:0) → Ethanolamine + H+ + 1-5,8,11,14,17-eicosapentaenoyl-2-tetradecanoyl-sn-glycerol-3-phosphate | cytosol | - | PHATRDRAFT_12431 or PHATRDRAFT_46400 | -
Phospholipase D (20:5(5Z,8Z,11Z,14Z,17Z)/16:0) (phosphatidylethanolamine) | H2O + Phosphatidylethanolamine(20:5(5Z,8Z,11Z,14Z,17Z)/16:0) → Ethanolamine + H+ + 1-5,8,11,14,17-eicosapentaenoyl-2-hexadecanoyl-sn-glycerol-3-phosphate | cytosol | - | PHATRDRAFT_12431 or PHATRDRAFT_46400 | -
Phospholipase D (20:5(5Z,8Z,11Z,14Z,17Z)/16:1(9Z)) (phosphatidylethanolamine) | H2O + Phosphatidylethanolamine(20:5(5Z,8Z,11Z,14Z,17Z)/16:1(9Z)) → Ethanolamine + H+ + 1-5,8,11,14,17-eicosapentaenoyl-2-9-hexadecenoyl-sn-glycerol-3-phosphate | cytosol | - | PHATRDRAFT_12431 or PHATRDRAFT_46400 | -
Phospholipase D (20:5(5Z,8Z,11Z,14Z,17Z)/18:0) (phosphatidylethanolamine) | H2O + Phosphatidylethanolamine(20:5(5Z,8Z,11Z,14Z,17Z)/18:0) → Ethanolamine + H+ + 1-5,8,11,14,17-eicosapentaenoyl-2-octadecanoyl-sn-glycerol-3-phosphate | cytosol | - | PHATRDRAFT_12431 or PHATRDRAFT_46400 | -
Phospholipase D (20:5(5Z,8Z,11Z,14Z,17Z)/18:1(9Z)) (phosphatidylethanolamine) | H2O + Phosphatidylethanolamine(20:5(5Z,8Z,11Z,14Z,17Z)/18:1(9Z)) → Ethanolamine + H+ + 1-5,8,11,14,17-eicosapentaenoyl-2-9-octadecenoyl-sn-glycerol-3-phosphate | cytosol | - | PHATRDRAFT_12431 or PHATRDRAFT_46400 | -
Phospholipase D (16:1(9Z)/16:0) (phosphatidylethanolamine) | H2O + Phosphatidylethanolamine(16:1(9Z)/16:0) → Ethanolamine + H+ + 1-9-Hexadecenoyl-2-Hexadecanoyl-sn-glycerol-3-phosphate | cytosol | - | PHATRDRAFT_12431 or PHATRDRAFT_46400 | -
Phospholipase D (16:1(9Z)/16:1(9Z)) (phosphatidylethanolamine) | H2O + Phosphatidylethanolamine (dihexadec-9enoyl, n-C16:1) → Ethanolamine + H+ + 1,2-dihexadec-9-enoyl-sn-glycerol 3-phosphate | cytosol | - | PHATRDRAFT_12431 or PHATRDRAFT_46400 | -
Phospholipase D (16:1(9Z)/18:0) (phosphatidylethanolamine) | H2O + Phosphatidylethanolamine(16:1(9Z)/18:0) → Ethanolamine + H+ + 1-9-hexadecenoyl-2-octadecanoyl-sn-glycerol-3-phosphate | cytosol | - | PHATRDRAFT_12431 or PHATRDRAFT_46400 | -
Phospholipase D (20:5(5Z,8Z,11Z,14Z,17Z)/20:5(5Z,8Z,11Z,14Z,17Z)) (phosphatidylethanolamine) | H2O + Phosphatidylethanolamine(20:5(5Z,8Z,11Z,14Z,17Z)/20:5(5Z,8Z,11Z,14Z,17Z)) → Ethanolamine + H+ + 1-5,8,11,14,17-eicosapentaenoyl-2-5,8,11,14,17-eicosapentaenoyl-sn-glycerol-3-phosphate | cytosol | - | PHATRDRAFT_12431 or PHATRDRAFT_46400 | -
Phospholipase D (20:5(5Z,8Z,11Z,14Z,17Z)/22:6(4Z,7Z,10Z,13Z,16Z,19Z)) (phosphatidylethanolamine) | H2O + Phosphatidylethanolamine(20:5(5Z,8Z,11Z,14Z,17Z)/22:6(4Z,7Z,10Z,13Z,16Z,19Z)) → Ethanolamine + H+ + 1-5,8,11,14,17-eicosapentaenoyl-2-4,7,10,13,16,19-docosahexaenoyl-sn-glycerol-3-phosphate | cytosol | - | PHATRDRAFT_12431 or PHATRDRAFT_46400 | -
Phospholipase D (16:1(9Z)/18:1(9Z)) (phosphatidylethanolamine) | H2O + Phosphatidylethanolamine(16:1(9Z)/18:1(9Z)) → Ethanolamine + H+ + 1-9-hexadecenoyl-2-9-octadecenoyl-sn-glycerol-3-phosphate | cytosol | - | PHATRDRAFT_12431 or PHATRDRAFT_46400 | -
Phospholipase D (16:1(9Z)/20:5(5Z,8Z,11Z,14Z,17Z)) (phosphatidylethanolamine) | H2O + Phosphatidylethanolamine(16:1(9Z)/20:5(5Z,8Z,11Z,14Z,17Z)) → Ethanolamine + H+ + 1-9-hexadecenoyl-2-5,8,11,14,17-eicosapentaenoyl-sn-glycerol-3-phosphate | cytosol | - | PHATRDRAFT_12431 or PHATRDRAFT_46400 | -
Phospholipase D (22:6(4Z,7Z,10Z,13Z,16Z,19Z)/14:0) (phosphatidylethanolamine) | H2O + Phosphatidylethanolamine(22:6(4Z,7Z,10Z,13Z,16Z,19Z)/14:0) → Ethanolamine + H+ + 1-4,7,10,13,16,19-docosahexaenoyl-2-tetradecanoyl-sn-glycerol-3-phosphate | cytosol | - | PHATRDRAFT_12431 or PHATRDRAFT_46400 | -
Phospholipase D (22:6(4Z,7Z,10Z,13Z,16Z,19Z)/16:0) (phosphatidylethanolamine) | H2O + Phosphatidylethanolamine(22:6(4Z,7Z,10Z,13Z,16Z,19Z)/16:0) → Ethanolamine + H+ + 1-4,7,10,13,16,19-docosahexaenoyl-2-hexadecanoyl-sn-glycerol-3-phosphate | cytosol | - | PHATRDRAFT_12431 or PHATRDRAFT_46400 | -
Phospholipase D (22:6(4Z,7Z,10Z,13Z,16Z,19Z)/16:1(9Z)) (phosphatidylethanolamine) | H2O + Phosphatidylethanolamine(22:6(4Z,7Z,10Z,13Z,16Z,19Z)/16:1(9Z)) → Ethanolamine + H+ + 1-4,7,10,13,16,19-docosahexaenoyl-2-9-hexadecenoyl-sn-glycerol-3-phosphate | cytosol | - | PHATRDRAFT_12431 or PHATRDRAFT_46400 | -
Phospholipase D (22:6(4Z,7Z,10Z,13Z,16Z,19Z)/18:0) (phosphatidylethanolamine) | H2O + Phosphatidylethanolamine(22:6(4Z,7Z,10Z,13Z,16Z,19Z)/18:0) → Ethanolamine + H+ + 1-4,7,10,13,16,19-docosahexaenoyl-2-octadecanoyl-sn-glycerol-3-phosphate | cytosol | - | PHATRDRAFT_12431 or PHATRDRAFT_46400 | -
Phospholipase D (22:6(4Z,7Z,10Z,13Z,16Z,19Z)/18:1(9Z)) (phosphatidylethanolamine) | H2O + Phosphatidylethanolamine(22:6(4Z,7Z,10Z,13Z,16Z,19Z)/18:1(9Z)) → Ethanolamine + H+ + 1-4,7,10,13,16,19-docosahexaenoyl-2-9-octadecenoyl-sn-glycerol-3-phosphate | cytosol | - | PHATRDRAFT_12431 or PHATRDRAFT_46400 | -
Phospholipase D (16:1(9Z)/22:6(4Z,7Z,10Z,13Z,16Z,19Z)) (phosphatidylethanolamine) | H2O + Phosphatidylethanolamine(16:1(9Z)/22:6(4Z,7Z,10Z,13Z,16Z,19Z)) → Ethanolamine + H+ + 1-9-hexadecenoyl-2-4,7,10,13,16,19-docosahexaenoyl-sn-glycerol-3-phosphate | cytosol | - | PHATRDRAFT_12431 or PHATRDRAFT_46400 | -
Phospholipase D (18:0/14:0) (phosphatidylethanolamine) | H2O + Phosphatidylethanolamine(18:0/14:0) → Ethanolamine + H+ + 1-octadecanoyl-2-tetradecanoyl-sn-glycerol-3-phosphate | cytosol | - | PHATRDRAFT_12431 or PHATRDRAFT_46400 | -
Phospholipase D (18:0/16:0) (phosphatidylethanolamine) | H2O + Phosphatidylethanolamine(18:0/16:0) → Ethanolamine + H+ + 1-octadecanoyl-2-hexadecanoyl-sn-glycerol-3-phosphate | cytosol | - | PHATRDRAFT_12431 or PHATRDRAFT_46400 | -
Phospholipase D (18:0/16:1(9Z)) (phosphatidylethanolamine) | H2O + Phosphatidylethanolamine(18:0/16:1(9Z)) → Ethanolamine + H+ + 1-octadecanoyl-2-9-hexadecenoyl-sn-glycerol-3-phosphate | cytosol | - | PHATRDRAFT_12431 or PHATRDRAFT_46400 | -
Phospholipase D (18:0/18:0) (phosphatidylethanolamine) | H2O + Phosphatidylethanolamine (dioctadecanoyl, n-C18:0) → Ethanolamine + H+ + 1,2-dioctadecanoyl-sn-glycerol 3-phosphate | cytosol | - | PHATRDRAFT_12431 or PHATRDRAFT_46400 | -
Phospholipase D (18:0/18:1(9Z)) | H2O + Phosphatidylethanolamine (18:0/18:1(9Z)) → Ethanolamine + H+ + 1-octadecanoyl,2-(9Z)-octadecenoyl-sn-glycerol 3-phosphate | cytosol | - | PHATRDRAFT_12431 or PHATRDRAFT_46400 | -
Phospholipase D (18:0/20:5(5Z,8Z,11Z,14Z,17Z)) (phosphatidylethanolamine) | H2O + Phosphatidylethanolamine(18:0/20:5(5Z,8Z,11Z,14Z,17Z)) → Ethanolamine + H+ + 1-octadecanoyl-2-5,8,11,14,17-eicosapentaenoyl-sn-glycerol-3-phosphate | cytosol | - | PHATRDRAFT_12431 or PHATRDRAFT_46400 | -
Phospholipase D (22:6(4Z,7Z,10Z,13Z,16Z,19Z)/20:5(5Z,8Z,11Z,14Z,17Z)) (phosphatidylethanolamine) | H2O + Phosphatidylethanolamine(22:6(4Z,7Z,10Z,13Z,16Z,19Z)/20:5(5Z,8Z,11Z,14Z,17Z)) → Ethanolamine + H+ + 1-4,7,10,13,16,19-docosahexaenoyl-2-5,8,11,14,17-eicosapentaenoyl-sn-glycerol-3-phosphate | cytosol | - | PHATRDRAFT_12431 or PHATRDRAFT_46400 | -
Phospholipase D (22:6(4Z,7Z,10Z,13Z,16Z,19Z)/22:6(4Z,7Z,10Z,13Z,16Z,19Z)) (phosphatidylethanolamine) | H2O + Phosphatidylethanolamine(22:6(4Z,7Z,10Z,13Z,16Z,19Z)/22:6(4Z,7Z,10Z,13Z,16Z,19Z)) → Ethanolamine + H+ + 1-4,7,10,13,16,19-docosahexaenoyl-2-4,7,10,13,16,19-docosahexaenoyl-sn-glycerol-3-phosphate | cytosol | - | PHATRDRAFT_12431 or PHATRDRAFT_46400 | -
Phospholipase D (18:0/22:6(4Z,7Z,10Z,13Z,16Z,19Z)) (phosphatidylethanolamine) | H2O + Phosphatidylethanolamine(18:0/22:6(4Z,7Z,10Z,13Z,16Z,19Z)) → Ethanolamine + H+ + 1-octadecanoyl-2-4,7,10,13,16,19-docosahexaenoyl-sn-glycerol-3-phosphate | cytosol | - | PHATRDRAFT_12431 or PHATRDRAFT_46400 | -
Phospholipase D (18:1(9Z)/14:0) (phosphatidylethanolamine) | H2O + Phosphatidylethanolamine(18:1(9Z)/14:0) → Ethanolamine + H+ + 1-9-octadecenoyl-2-tetradecanoyl-sn-glycerol-3-phosphate | cytosol | - | PHATRDRAFT_12431 or PHATRDRAFT_46400 | -
Phospholipase D (14:0/18:2(9Z,12Z)) (phosphatidylethanolamine) | H2O + Phosphatidylethanolamine(14:0/18:2(9Z,12Z)) → Ethanolamine + H+ + 1-tetradecanoyl-2-9,12-octadecadienoyl-sn-glycerol-3-phosphate | cytosol | - | PHATRDRAFT_12431 or PHATRDRAFT_46400 | -
Phospholipase D (16:0/18:2(9Z,12Z)) (phosphatidylethanolamine) | H2O + Phosphatidylethanolamine(16:0/18:2(9Z,12Z)) → Ethanolamine + H+ + 1-hexadecanoyl-2-9,12-octadecadienoyl-sn-glycerol-3-phosphate | cytosol | - | PHATRDRAFT_12431 or PHATRDRAFT_46400 | -
Phospholipase D (16:1(9Z)/18:2(9Z,12Z)) (phosphatidylethanolamine) | H2O + Phosphatidylethanolamine(16:1(9Z)/18:2(9Z,12Z)) → Ethanolamine + H+ + 1-9-hexadecenoyl-2-9,12-octadecadienoyl-sn-glycerol-3-phosphate | cytosol | - | PHATRDRAFT_12431 or PHATRDRAFT_46400 | -
Phospholipase D (18:0/18:2(9Z,12Z)) (phosphatidylethanolamine) | H2O + Phosphatidylethanolamine(18:0/18:2(9Z,12Z)) → Ethanolamine + H+ + 1-octadecanoyl-2-9,12-octadecadienoyl-sn-glycerol-3-phosphate | cytosol | - | PHATRDRAFT_12431 or PHATRDRAFT_46400 | -

Subsystem: Fatty acid biosynthesis